Reaction: L-histidine residue (CHEBI:29979) + phosphonatoenolpyruvate (CHEBI:58702) => pyruvate (CHEBI:15361) + N(pros)-phosphonato-L-histidine residue (CHEBI:64837)

Catalytic residues:
- His189 (His189 in PDB 2hwg chain A, CATH 3.50.30.10), Nep: covalent catalysis
- Cys502 (Cys502 in PDB 2hwg chain A, CATH 3.20.20.60): proton shuttle (general acid/base)
- Glu431 (Glu431 in PDB 2hwg chain A, CATH 3.20.20.60): metal ligand
- Asp455 (Asp455 in PDB 2hwg chain A, CATH 3.20.20.60): metal ligand

Mechanism proposal 1 (rating 3 of 3): The reaction follows an in-line phosphotransfer mechanism involving pentacoordinated phosphorous with trigonal bipyramidal geometry, and the donor (PEP) and acceptor (His-189 in EI) in the apical positions. The pyruvyl enolate product is protonated by Cys502.
Step 1. 
References: (PMID:12705838); (PMID:10892802); (PMID:8805571); (PMID:9922238); (PMID:19801641); (PMID:11741915); (PMID:9541412); (PMID:17053069)

The enzyme is phosphoenolpyruvate---protein phosphotransferase (EC 2.7.3.9), M-CSA entry 920. Reference protein: ptsI (P08839) of Escherichia coli (strain K12).
Phosphoenolpyruvate-protein phosphotransferase, (PTS enzyme I), is a component of the phosphoenolpyruvate-dependent sugar phosphotransferase system (sugar PTS). PTS catalyses the phosphorylation of incoming sugar substrates concomitantly with their translocation across the cell membrane. PTS enzyme I transfers the phosphoryl group from phosphoenolpyruvate to the phosphoryl carrier protein HPr [PMID:9922238].
